Organism: Mus musculus

Ligands in cell-cell communication lists:
- Zinc: listed by MEBOCOST; metabolite receptor; channel

Receptor: Trpm1
Protein name: Transient receptor potential cation channel subfamily M member 1